ADP-ribose + ATP <=> ADP-ribose pyrophosphate + AMP
KEGG reaction R13798

## Equation
ADP-ribose + ATP <=> ADP-ribose pyrophosphate + AMP
